deoxylimonate A-ring-lactonohydrolase
KEGG reaction R03803

Equation
Deoxylimonate + H2O <=> Deoxylimononic acid D-ring-lactone

Compounds
- H2O (C00001, H2O)
- Deoxylimonate (C02027, C26H32O8)
- Deoxylimononic acid D-ring-lactone (C04251, C26H34O9)

Substrate-product pairs
- Deoxylimonate / Deoxylimononic acid D-ring-lactone (RC00983)

Enzymes
- deoxylimonate A-ring-lactonase (EC 3.1.1.46)

Cross-references
- RHEA: 15000
